Peptidoglycan biosynthesis in Bacillus velezensis (strain DSM 23117 / BGSC 10A6 / LMG 26770 / FZB42) (Bacillus amyloliquefaciens subsp. plantarum)

Class: Cell wall biogenesis

Member: D-alanine--D-alanine ligase, gene ddl (RBAM_004900), UniProt A7Z1L3, EC 6.3.2.4
  2 D-alanine + ATP = D-alanyl-D-alanine + ADP + phosphate + H(+) [RHEA:11224]
  Cofactors: Mg(2+), Mn(2+)
  Location: Cytoplasm
  Function: Cell wall formation.
  Evidence for the pathway: by sequence model
Member: Phospho-N-acetylmuramoyl-pentapeptide-transferase, gene mraY (RBAM_015050), UniProt A7Z4E2, EC 2.7.8.13
  UDP-N-acetyl-alpha-D-muramoyl-L-alanyl-gamma-D-glutamyl-meso-2,6-diaminopimeloyl-D-alanyl-D-alanine + di-trans,octa-cis-undecaprenyl phosphate = di-trans,octa-cis-undecaprenyl diphospho-N-acetyl-alpha-D-muramoyl-L-alanyl-D-glutamyl-meso-2,6-diaminopimeloyl-D-alanyl-D-alanine + UMP [RHEA:28386]
  Cofactors: Mg(2+)
  Location: Cell membrane; Multi-pass membrane protein
  Function: Catalyzes the initial step of the lipid cycle reactions in the biosynthesis of the cell wall peptidoglycan: transfers peptidoglycan precursor phospho-MurNAc-pentapeptide from UDP-MurNAc-pentapeptide onto the lipid carrier undecaprenyl phosphate, yielding undecaprenyl-pyrophosphoryl-MurNAc-pentapeptide, known as lipid I.
  Evidence for the pathway: by sequence model
Member: UDP-N-acetylenolpyruvoylglucosamine reductase, gene murB (RBAM_015090), UniProt A7Z4E6, EC 1.3.1.98
  UDP-N-acetyl-alpha-D-muramate + NADP(+) = UDP-N-acetyl-3-O-(1-carboxyvinyl)-alpha-D-glucosamine + NADPH + H(+) [RHEA:12248]
  Cofactors: FAD
  Location: Cytoplasm
  Evidence for the pathway: by sequence model
Member: UDP-N-acetylmuramate--L-alanine ligase, gene murC (RBAM_026910), UniProt A7Z7S3, EC 6.3.2.8
  UDP-N-acetyl-alpha-D-muramate + L-alanine + ATP = UDP-N-acetyl-alpha-D-muramoyl-L-alanine + ADP + phosphate + H(+) [RHEA:23372]
  Location: Cytoplasm
  Function: Cell wall formation.
  Evidence for the pathway: by sequence model
Member: UDP-N-acetylmuramoylalanine--D-glutamate ligase, gene murD (RBAM_015060), UniProt A7Z4E3, EC 6.3.2.9
  UDP-N-acetyl-alpha-D-muramoyl-L-alanine + D-glutamate + ATP = UDP-N-acetyl-alpha-D-muramoyl-L-alanyl-D-glutamate + ADP + phosphate + H(+) [RHEA:16429]
  Location: Cytoplasm
  Function: Cell wall formation. Catalyzes the addition of glutamate to the nucleotide precursor UDP-N-acetylmuramoyl-L-alanine (UMA).
  Evidence for the pathway: by sequence model
Member: UDP-N-acetylmuramoyl-L-alanyl-D-glutamate--2,6-diaminopimelate ligase, gene murE (RBAM_015040), UniProt A7Z4E1, EC 6.3.2.13
  UDP-N-acetyl-alpha-D-muramoyl-L-alanyl-D-glutamate + meso-2,6-diaminopimelate + ATP = UDP-N-acetyl-alpha-D-muramoyl-L-alanyl-gamma-D-glutamyl-meso-2,6-diaminopimelate + ADP + phosphate + H(+) [RHEA:23676]
  Cofactors: Mg(2+)
  Location: Cytoplasm
  Function: Catalyzes the addition of meso-diaminopimelic acid to the nucleotide precursor UDP-N-acetylmuramoyl-L-alanyl-D-glutamate (UMAG) in the biosynthesis of bacterial cell-wall peptidoglycan.
  Evidence for the pathway: by sequence model
Member: UDP-N-acetylglucosamine--N-acetylmuramyl-(pentapeptide) pyrophosphoryl-undecaprenol N-acetylglucosamine transferase, gene murG (RBAM_015080), UniProt A7Z4E5, EC 2.4.1.227
  di-trans,octa-cis-undecaprenyl diphospho-N-acetyl-alpha-D-muramoyl-L-alanyl-D-glutamyl-meso-2,6-diaminopimeloyl-D-alanyl-D-alanine + UDP-N-acetyl-alpha-D-glucosamine = di-trans,octa-cis-undecaprenyl diphospho-[N-acetyl-alpha-D-glucosaminyl-(1->4)]-N-acetyl-alpha-D-muramoyl-L-alanyl-D-glutamyl-meso-2,6-diaminopimeloyl-D-alanyl-D-alanine + UDP + H(+) [RHEA:31227]
  Location: Cell membrane; Peripheral membrane protein; Cytoplasmic side
  Function: Cell wall formation. Catalyzes the transfer of a GlcNAc subunit on undecaprenyl-pyrophosphoryl-MurNAc-pentapeptide (lipid intermediate I) to form undecaprenyl-pyrophosphoryl-MurNAc-(pentapeptide)GlcNAc (lipid intermediate II).
  Evidence for the pathway: by sequence model
Member: Glutamate racemase, gene murI (RBAM_025460), UniProt A7Z7C8, EC 5.1.1.3
  L-glutamate = D-glutamate [RHEA:12813]
  Function: Provides the (R)-glutamate required for cell wall biosynthesis.
  Evidence for the pathway: by sequence model
